Organism: Homo sapiens
Source: CORUM
Cell line: HeLa cells; epidermal melanocytes
Purification: coimmunoprecipitation
Reference: PMID 31097585

Subunits (2):
- OPN3 (opsin 3): Opsin-3
- MC1R (melanocortin 1 receptor): Melanocyte-stimulating hormone receptor

Complex: MC1R-OPN3 complex
Opsin 3 (OPN3 or encephalopsin) is highly expressed in human epidermal melanocytes (HEMs), the skin cells that produce melanin. The melanin pigment is a critical defense against ultraviolet radiation (UVR), and its production is mediated by the G(alpha)s-coupled melanocortin 1 receptor (MC1R). In HEMs, OPN3 acts as a negative regulator of melanin production by modulating the signaling of MC1R. OPN3 negatively regulates the cyclic adenosine monophosphate (cAMP) response evoked by MC1R via activation of the G(alpha)i subunit of G proteins, thus decreasing cellular melanin levels. OPN3 and MC1R colocalize at both the plasma membrane and in intracellular structures, and can form a physical complex. OPN3 can bind retinal, but does not mediate light-induced signaling in melanocytes. The results identify a function for OPN3 in the regulation of the melanogenic pathway in epidermal melanocytes (PMID: 31097585).
Functions: plasma membrane; G protein-coupled receptor signaling pathway; negative regulation of melanin biosynthetic process; negative regulation of adenylate cyclase-activating G protein-coupled receptor signaling pathway
